Pathway figure: Wnt/Beta-catenin signaling pathway, which is inactive in the absence of Wnt ligands (OFF) and active upon binding of Wnt ligands (ON)
Paper: The Role Played by Wnt/β-Catenin Signaling Pathway in Acute Lymphoblastic Leukemia. Francesca Chiarini, et al. Int J Mol Sci. 2020 Feb;21(3):1098. PMC7037748, F1
Automatic matches of the figure's words to Homo sapiens gene names (unchecked): LRP6, LRP5, GSKIP, APC, CTNNB1, BCL9

Caption: Schematic representation of the Wnt/β-catenin signaling pathway, which is inactive in the absence of Wnt ligands (OFF) and active upon binding of Wnt ligands (ON). See text for details of pathway activation. Arrows show activation while T-bars show inhibition.
